Reaction class: C1a-C1b:*-S3a:C5a-C1c; C5a-C1c:O5a+*-*+N1a:C1a+C6a-C1b+C6a
KEGG reaction class RC00710 (atom-type changes at the reaction centre, the different atoms and the matched atoms)

Substrate-product pairs
* Pyruvate / L-Cystine

Reactions
* L-Cystine + H2O <=> Pyruvate + Ammonia + Thiocysteine (R02408)

Orthologs
* kynurenine---oxoglutarate transaminase / cysteine-S-conjugate beta-lyase / glutamine---phenylpyruvate transaminase [EC:2.6.1.7 4.4.1.13 2.6.1.64] (K00816)
* cystathionine gamma-lyase [EC:4.4.1.1] (K01758)
* cysteine-S-conjugate beta-lyase [EC:4.4.1.13] (K01760)
* cysteine-S-conjugate beta-lyase [EC:4.4.1.13] (K14155)
* cystathionine gamma-lyase / homocysteine desulfhydrase [EC:4.4.1.1 4.4.1.2] (K17217)
* L-cystine beta-lyase [EC:4.4.1.35] (K21623)
